A compound

Properties:
- Formula: C22H24O8
- Exact mass: 416.1471
- Mol weight: 416.42

Classification:
- Phytochemical compounds > Phenylpropanoids > Lignans > Lignans

The compound described above: 1-Acetoxypinoresinol
KEGG compound C10544

Cross-references:
- CAS: 81426-14-4
- PubChem: 12727
- KNApSAcK: C00002588
- NIKKAJI: J1.431.741D
